Category: Pancreatic islets of Langerhans
Organism: Homo sapiens
Source: UniProt tissue, tissue

Members (2):
APMAP, SCGN